RHEA:31571: 1-hydroxy-2-naphthoate hydroxylase

Enzyme classification: EC 1.14.13.135, 1-hydroxy-2-naphthoate hydroxylase
Equation: 1-hydroxy-2-naphthoate + NADPH + O2 + 2 H(+) = naphthalene-1,2-diol + CO2 + NADP(+) + H2O
Left side:
- 1-hydroxy-2-naphthoate: CHEBI:15992; formula C11H7O3, charge -1; SMILES O=C([O-])c1ccc2ccccc2c1O
- NADPH [NADPH(4−)]: CHEBI:57783; formula C21H26N7O17P3, charge -4; SMILES NC(=O)C1=CN([C@@H]2O[C@H](COP(=O)([O-])OP(=O)([O-])OC[C@H]3O[C@@H](n4cnc5c(N)ncnc54)[C@H](OP(=O)([O-])[O-])[C@@H]3O)[C@@H](O)[C@H]2O)C=CC1
- O2 [dioxygen]: CHEBI:15379; formula O2, charge 0; SMILES O=O
- 2 x H(+) [hydron]: CHEBI:15378; formula H, charge 1; SMILES [H+]
Right side:
- naphthalene-1,2-diol: CHEBI:17435; formula C10H8O2, charge 0; SMILES Oc1ccc2ccccc2c1O
- CO2 [carbon dioxide]: CHEBI:16526; formula CO2, charge 0; SMILES O=C=O
- NADP(+) [NADP(3−)]: CHEBI:58349; formula C21H25N7O17P3, charge -3; SMILES NC(=O)c1ccc[n+]([C@@H]2O[C@H](COP(=O)([O-])OP(=O)([O-])OC[C@H]3O[C@@H](n4cnc5c(N)ncnc54)[C@H](OP(=O)([O-])[O-])[C@@H]3O)[C@@H](O)[C@H]2O)c1
- H2O [water]: CHEBI:15377; formula H2O, charge 0; SMILES O
Reaction SMILES (left to right): O=C([O-])C1=C/C=C2\C=CC=C\C2=C\1O.NC(=O)C1=CN([C@@H]2O[C@H](COP(=O)([O-])OP(=O)([O-])OC[C@H]3O[C@@H](N4C=NC5=C4N=CN=C5N)[C@H](OP(=O)([O-])[O-])[C@@H]3O)[C@@H](O)[C@H]2O)C=CC1.O=O.[H+].[H+]>>OC1=C(O)C2=CC=CC=C2C=C1.O=C=O.NC(=O)C1=CC=C[N+]([C@@H]2O[C@H](COP(=O)([O-])OP(=O)([O-])OC[C@H]3O[C@@H](N4C=NC5=C4N=CN=C5N)[C@H](OP(=O)([O-])[O-])[C@@H]3O)[C@@H](O)[C@H]2O)=C1.[H]O[H]
Status: approved, chemically balanced.
Gene Ontology function: GO:0018637 1-hydroxy-2-naphthoate hydroxylase activity
Cross-references: MetaCyc RXN-12763; KEGG R09818

Literature: PMID:21545490, PMID:20727010
